MNXR175487: glutamyl-tRNA reductase

Reaction: (S)-4-amino-5-oxopentanoate (MNXM1453) + GLT-tRNAs (MNXM525924) + NADP(+) (MNXM5) = Charged-GLT-tRNAs (MNXM731039) + NADPH (MNXM738702)
Not balanced or not checked.
EC numbers: 1.2.1.70 (glutamyl-tRNA reductase)

The same reaction in each source database:
- ModelSEED rxn19846 (glutamyl-tRNA reductase; GLUTRNAREDUCT-RXN.c; L-glutamate-semialdehyde:NADP+ oxidoreductase (L-glutamyl-tRNAGlu-forming)): NADP + L-Glutamate1-semialdehyde + GLT-tRNAs = NADPH + H+ + Charged-GLT-tRNAs
- ModelSEED rxn27894 (GLUTRNAREDUCT-RXN.d; L-glutamate-semialdehyde:NADP+ oxidoreductase (L-glutamyl-tRNAGlu-forming); glutamyl-tRNA reductase): NADP + L-Glutamate1-semialdehyde + GLT-tRNAs = NADPH + H+ + Charged-GLT-tRNAs
